Elevated gene expression of FAM50B/PTCHD3
Key event 2310, AOP-Wiki

Level of organisation: Molecular
Upstream events: Decreased DNA methylation of FAM50B/PTCHD3
Downstream events: Inhibition of PI3K-Akt pathway

Part of:
- Decreased DNA methylation of FAM50B/PTCHD3 leading to IQ loss of children via PI3K-Akt pathway (AOP 569, as key event)